Enzyme: SIK3 (SIK family kinase 3)
Species: Homo sapiens
Database: iPTMnet

Substrates (phosphorylation sites) (1):
- CRTC2 (CREB regulated transcription coactivator 2): S171 (HPRD); S348 (HPRD); S70 (HPRD); S171 (SIGNOR); S348 (SIGNOR); S70 (SIGNOR); PMID 15454081, 18669648, 16306228
